Modeling of ubiquitin-dependent and non-dependent mitochondrial autophagy pathways
Dual regulation of PINK1/PARKIN-mediated mitochondrial autophagy in ovarian cancer progression and drug resistance: mechanisms and therapeutic potentials. Jing Xu, et al. J Ovarian Res. 2026;19(NA). PMC13214074, F2

Modeling of ubiquitin-dependent and non-dependent mitochondrial autophagy pathways.Mitochondrial stress stabilizes PINK1 on the outer mitochondrial membrane (OMM) [16]. PINK1 is activated by autophosphorylation and phosphorylates Parkin(an E3 ubiquitin ligase [17]) and ubiquitin, both of which activate the E3 ligase activity of Parkin [18]. Parkin ubiquitinates several OMM proteins, and the resulting polyubiquitin chains act as additional phosphorylation targets for PINK1, forming a feed-forward loop [18]. The phosphorylated polyubiquitin chains trigger the recruitment of the ubiquitin-binding interface proteins OPTN, NDP52,and p62,which directly bind the autophagosomal light chain 3 (LC3) protein through its LC interaction region motif, thereby initiating autophagosome formation [48]. The affinity of OPTN for ubiquitin chains is enhanced by its phosphorylation and TANK-binding kinase 1 (TBK1) [48]. Receptor-mediated autophagy is dependent on various OMM proteins, including BNIP3, NIX, and FUNDC1, which directly interact with LC3 to mediate autophagosome formation [39]

Candidate Homo sapiens genes, from OCR of the figure and alias matching: PINK1, FUNDC1, OPTN, TBK1, PARL, BNIP3
